Reaction: sucrose (MNXM1104180) = trehalulose (MNXM728458)
Mass and charge balanced.
Compounds:
- sucrose (MNXM1104180; chebi:17992), C12H22O11, charge 0, SMILES OC[C@H]1O[C@@](CO)(O[C@H]2O[C@H](CO)[C@@H](O)[C@H](O)[C@H]2O)[C@@H](O)[C@@H]1O
- trehalulose (MNXM728458; chebi:79284), C12H22O11, charge 0, SMILES OC[C@H]1O[C@](O)(CO[C@H]2O[C@H](CO)[C@@H](O)[C@H](O)[C@H]2O)[C@@H](O)[C@@H]1O

The same reaction in each source database:
- Rhea: sucrose = trehalulose

Names: isomaltulose synthase
EC numbers: 5.4.99.11 (isomaltulose synthase)
Source identifiers: Rhea 32951
MetaNetX MNXR166811
